Differentially CTCF-Binding Sites in Cattle Rumen Tissue during Weaning
Differentially CTCF-Binding Sites in Cattle Rumen Tissue during Weaning. Clarissa Boschiero, et al. Int J Mol Sci. 2022 Aug;23(16):9070. PMC9408924, F5

KEGG TGF-β signaling pathway obtained from the repressed differentially CTCF-binding sites (DCBS). Genes from the repressed DCBS are highlighted in red.

Possible Homo sapiens genes, matched automatically to the figure's text: THSD4, NODAL, BAMBI, RHOA, SKP1, E2F4
Possible Mus musculus genes, matched automatically to the figure's text: Thsd4, Nodal, Hk, Bambi, It, tp, Rhoa, Skp1, Smad4, E2f4
